3,4-dihydroxy-2-butanone-4-phosphate synthase (EC 4.1.99.12): catalytic mechanism

L-3,4-Dihydroxy-2-butanone-4-phosphate synthase catalyses the conversion of ribulose 5-phosphate to L-3,4-dihydroxy-2-butanone-4-phosphate (DHBP) and formate in riboflavin biosynthesis. The proposed mechanism shares features with many enzymes, including the sugar isomerases.
Reference protein: 3,4-dihydroxy-2-butanone 4-phosphate synthase, ribB (Q60364) of Methanocaldococcus jannaschii (strain ATCC 43067 / DSM 2661 / JAL-1 / JCM 10045 / NBRC 100440) (Methanococcus jannaschii)
Reaction: D-ribulose 5-phosphate(2-) (CHEBI:58121) => (2S)-2-hydroxy-3-oxobutyl phosphate(2-) (CHEBI:58830) + hydron (CHEBI:15378) + formate (CHEBI:15740)

Catalytic residues:
- Asn106 (Asn106 in PDB 1snn chain B, CATH 3.90.870.10): electrostatic stabiliser
- Tyr95 (Tyr95 in PDB 1snn chain A, CATH 3.90.870.10): electrostatic stabiliser
- Asp30 (Asp30 in PDB 1snn chain A, CATH 3.90.870.10): proton shuttle (general acid/base)
- Cys55 (Cys55 in PDB 1snn chain A, CATH 3.90.870.10): proton shuttle (general acid/base)
- Glu185 (Glu185 in PDB 1snn chain A, CATH 3.90.870.10): proton shuttle (general acid/base)
- His147 (Ser147 in PDB 1snn chain B, CATH 3.90.870.10): electrostatic stabiliser, proton shuttle (general acid/base)

Mechanism proposal 1 (rating 3 of 3): A His-Asn dyad is central to the proposed mechanism of L-3,4-Dihydroxy-2-butanone-4-phosphate synthase. An initial enolisation step is mediated by Glu 185 acting as a general base to abstract the C3 proton in concert with the donation of a proton to the C2 carbonyl oxygen by His 147. Stabilisation of the enolate occurs via His 147, Asn 106 and Tyr 95. Dehydration is assisted by Cys 55 acting as a general acid. The enol is ketonised by an acid-base process with the C2 hydroxyl deprotonated by His 147 and a proton donated to C1 by Glu 185. A skeleton rearrangement is initiated by deprotonation of the C4 hydroxyl by Asp 30. Hydration by a magnesium-associated water follows with proton donation from His 147 yields the enolate intermediate, which binds to one magnesium only so that Glu 185 can deprotonate the C2 hydroxyl and the final product is generated by protonation by a magnesium-activated water.
Step 1. 
References: Structure of 3,4-Dihydroxy-2-butanone 4-Phosphate Synthase from Methanococcus jannaschii in Complex with Divalent Metal Ions and the Substrate Ribulose 5-Phosphate: IMPLICATIONS FOR THE CATALYTIC MECHANISM (PMID:12904291); Biosynthesis of Riboflavin in Archaea Studies on the Mechanism of 3,4-Dihydroxy-2-butanone-4-phosphate Synthase of Methanococcus jannaschii (PMID:12200440); Structural Definition of the Active Site and Catalytic Mechanism of 3,4-Dihydroxy-2-butanone-4-phosphate Synthase‡ (PMID:11827524)
